MNXR200016: indolepyruvate ferredoxin oxidoreductase

Reaction: CO2 + 2 a reduced ferredoxin [iron-sulfur] cluster + H(+) + 4-hydroxyphenylacetyl-CoA = 3-(4-hydroxyphenyl)pyruvate + 2 an oxidized ferredoxin [iron-sulfur] cluster + CoA
Mass and charge balanced.
Compounds:
- CO2 (MNXM13; chebi:16526), CO2, charge 0, SMILES O=C=O
- a reduced ferredoxin [iron-sulfur] cluster (MNXM169; metacycM:Reduced-ferredoxins), Fe2S2*8, charge 1, SMILES [*][*][Fe+2]1([*][*])[S-2][Fe+3]([*][*])([*][*])[S-2]1
- H(+) (MNXM1; mnx:PROTON), H, charge 1, SMILES [H+]
- 4-hydroxyphenylacetyl-CoA (MNXM735077; chebi:189557), C29H38N7O18P3S, charge -4, SMILES CC(C)(COP(=O)([O-])OP(=O)([O-])OC[C@H]1O[C@@H](N2C=NC3=C2N=CN=C3N)[C@H](O)[C@@H]1OP(=O)([O-])[O-])[C@@H](O)C(=O)NCCC(=O)NCCSC(=O)CC1=CC=C(O)C=C1
- 3-(4-hydroxyphenyl)pyruvate (MNXM153; chebi:36242), C9H7O4, charge -1, SMILES O=C([O-])C(=O)CC1=CC=C(O)C=C1
- an oxidized ferredoxin [iron-sulfur] cluster (MNXM178; metacycM:Oxidized-ferredoxins), Fe2S2*8, charge 2, SMILES [*][*][Fe+3]1([*][*])[S-2][Fe+3]([*][*])([*][*])[S-2]1
- CoA (MNXM727276; chebi:57287), C21H32N7O16P3S, charge -4, SMILES CC(C)(COP(=O)([O-])OP(=O)([O-])OC[C@H]1O[C@@H](N2C=NC3=C2N=CN=C3N)[C@H](O)[C@@H]1OP(=O)([O-])[O-])[C@@H](O)C(=O)NCCC(=O)NCCS
EC numbers: 1.2.7.8 (indolepyruvate ferredoxin oxidoreductase)

The same reaction in each source database:
- MetaCyc RXN-23388: 3-(4-hydroxyphenyl)pyruvate + coenzyme A + 2 an oxidized ferredoxin [iron-sulfur] cluster => 4-hydroxyphenylacetyl-CoA + CO2 + 2 a reduced ferredoxin [iron-sulfur] cluster + H+
